# VIM
Organism: Homo sapiens
Identifier: P08670
Protein name: Vimentin

Regulation collected from pathway and interaction resources:
CDK1 (Cyclin-dependent kinase 1) inhibits (majority of sources) or activates VIM [HPRD, HPRD-phos, NetworKIN, PhosphoPoint, PhosphoSite, REACH, RLIMS-P, SIGNOR, Sparser, Wang, dbPTM, iPTMnet, phosphoELM; PMID 15345747, 16565220, 16964243, 17287340, 17924679, 18212344, 18491316, 18578522, 18669648, 18691976, 18707149, 18767875, 19007248, 19413330, 19415658, 19651622, 19664995, 19691289, 20058876, 20068230, 20068231, 7983050, 12761892, 15713670, 15766329, 17081983, 17570479, 19584300, 16260496, 16542212, 21422740, 22120848, 24073199, 25184044, 25960391, 27603133, 30105004, 30627484, 31040125, 31727981, 31973707, 9168797, 9751907, 19369195, 19690332, 21465480]
PAK2 (Serine/threonine-protein kinase PAK 2) inhibits VIM [HINT, HPRD, HPRD-phos, PhosphoPoint, PhosphoSite, SIGNOR, iPTMnet, phosphoELM; PMID 11895474, 2500966, 17287340, 18212344, 18578522, 18669648, 18767875, 19007248, 19651622, 19664995, 19691289, 20058876, 20068231, 20166139, 11420699, 12458200, 12761892, 14722118, 15713670, 17081983]
PAK1 (Serine/threonine-protein kinase PAK 1) activates VIM [Adhesome, HPRD, PhosphoNetworks, PhosphoSite, REACH, SIGNOR, Sparser, Wang, iPTMnet, phosphoELM; PMID 11895474, 11420699, 12458200, 12761892, 14722118, 15345747, 15713670, 15766329, 16565220, 16964243, 17081983, 7983050, 26369929, 26956613, 27457922, 28096473, 28390425, 32328567]
PRKACA (cAMP-dependent protein kinase catalytic subunit alpha) inhibits VIM [Adhesome, HPRD, HPRD-phos, PhosphoPoint, PhosphoSite, SIGNOR, iPTMnet, phosphoELM; PMID 11895474, 2500966, 17287340, 18212344, 18669648, 18767875, 19007248, 19664995, 19691289, 20058876, 20068231, 12761892, 19144319, 22345628, 23737341, 28117759]
PRKCA (Protein kinase C alpha type) activates (majority of sources) or inhibits VIM [Adhesome, HPRD, HPRD-phos, PhosphoPoint, PhosphoSite, SIGNOR, Wang, iPTMnet, phosphoELM; PMID 2500966, 11895474, 17287340, 18212344, 18669648, 18767875, 19007248, 19415658, 19664995, 19691289, 20058876, 20068231, 12761892, 19144319, 14762106, 19291697]
CDK5 (Cyclin-dependent kinase 5) activates VIM [HPRD, PhosphoSite, REACH, RLIMS-P, SIGNOR, Sparser, dbPTM, iPTMnet, phosphoELM; PMID 21465480, 24282534, 25478227, 33396266, 16565220, 16964243, 17081983, 17287340, 17924679, 18669648, 18691976, 19007248, 19369195, 19413330, 19690332]
MAPKAPK2 (MAP kinase-activated protein kinase 2) activates VIM [HPRD, PhosphoSite, REACH, RLIMS-P, Wang, iPTMnet, phosphoELM; PMID 10852918, 11895474, 12761892, 15345747, 15713670, 15766329, 16140754, 16565220, 16964243, 17081983, 2500966, 7983050, 9794428]
PLK1 (Serine/threonine-protein kinase PLK1) activates VIM [HPRD, PhosphoSite, REACH, RLIMS-P, SIGNOR, Sparser, iPTMnet, phosphoELM; PMID 16260496, 18056432, 24196446, 27603133, 28390425, 28953239, 31040125, 31973707, 32328567, 34152688]
ROCK1 (Rho-associated protein kinase 1) activates (majority of sources) or inhibits VIM [Adhesome, HPRD, HPRD-phos, PhosphoPoint, PhosphoSite, SIGNOR, Wang, iPTMnet, phosphoELM; PMID 9565595, 18669648, 19007248, 20068231, 20166139, 11420699, 11895474, 12458200, 14722118, 17081983]
ROCK2 (Rho-associated protein kinase 2) acts on VIM [HPRD, PhosphoPoint, PhosphoSite, Sparser, dbPTM, iPTMnet, phosphoELM; PMID 11420699, 11895474, 12458200, 14722118, 17081983, 9565595, 33525953, 14762106, 18669648, 19007248]
AURKB (Aurora kinase B) inhibits VIM [HPRD, NCI-PID, PhosphoNetworks, PhosphoPoint, PhosphoSite, RLIMS-P, SIGNOR, SPIKE, dbPTM, iPTMnet, phosphoELM; PMID 11420699, 11895474, 12458200, 14722118, 17081983, 15676024, 14762106, 18669648, 19007248]
CAMK2D (Calcium/calmodulin-dependent protein kinase type II subunit delta) acts on VIM [HPRD, HPRD-phos, PhosphoPoint, PhosphoSite, SIGNOR, iPTMnet, phosphoELM; PMID 10852918, 15345747, 18669648, 20068231, 20166139, 12761892, 16140754, 9794428]
CAMK2A (Calcium/calmodulin-dependent protein kinase type II subunit alpha) acts on VIM [HPRD, PhosphoPoint, PhosphoSite, iPTMnet, phosphoELM; PMID 10852918, 12761892, 15345747, 16140754, 9794428, 18056432, 22795529]
AKT1 (RAC-alpha serine/threonine-protein kinase) activates VIM [Adhesome, HPRD, IntAct, PhosphoSite, REACH, SIGNOR, Sparser, iPTMnet, phosphoELM; PMID 20856200, 31862882, 32153503, 34419139]
CASP3 (Caspase-3) inhibits (majority of sources) or activates VIM [HINT, HPRD, HPRD-phos, SPIKE, Wang; PMID 10469173, 11423904, 11514563, 18723680]
CASP9 (Caspase-9) activates VIM [HPRD, HPRD-phos, InnateDB, Wang; PMID 10469173, 11423904, 11514563, 19118655]
CASP6 (Caspase-6) inhibits (majority of sources) or activates VIM [HPRD, HPRD-phos, SPIKE, Wang; PMID 10469173, 11423904, 11514563]
CASP7 (Caspase-7) inhibits (majority of sources) or activates VIM [HPRD, SPIKE, Wang; PMID 10469173, 11423904, 11514563]
CASP8 (Caspase-8) acts on VIM [Adhesome, HPRD, HPRD-phos, SPIKE; PMID 10469173, 11423904, 16169070]
DES (Desmin) activates VIM [HINT, HuRI, IntAct, Wang; PMID 33961781, 27107012, 32296183]
PRKCZ (Protein kinase C zeta type) activates VIM [PhosphoSite, SIGNOR; PMID 18212344, 24073199, 33525953]
RELA (Transcription factor p65) acts on VIM [REACH, SPIKE; PMID 29781749, 14743216, 17145710]
MAP3K1 (Mitogen-activated protein kinase kinase kinase 1) acts on VIM [PhosphoPoint, SPIKE; PMID 14743216, 17145710]
MAP3K3 (Mitogen-activated protein kinase kinase kinase 3) acts on VIM [PhosphoPoint, SPIKE; PMID 14743216, 17145710]
PKN1 (Serine/threonine-protein kinase N1) activates VIM [HINT, HPRD, Lit-BM-17, PhosphoPoint, SPIKE, Wang; PMID 9175763, 16713569]
PRKCB (Protein kinase C beta type) activates VIM [NetworKIN, SIGNOR; PMID 17570479, 23974215]
PRKDC (DNA-dependent protein kinase catalytic subunit) acts on VIM [HPRD, NetworKIN, PhosphoSite, RLIMS-P, Sparser, iPTMnet, phosphoELM; PMID 17570479, 24282534]
RIPK2 (Receptor-interacting serine/threonine-protein kinase 2) acts on VIM [PhosphoPoint, SPIKE; PMID 14743216, 17145710]
RIPK3 (Receptor-interacting serine/threonine-protein kinase 3) acts on VIM [PhosphoPoint, SPIKE; PMID 14743216, 17145710]
MIR17HG (Putative microRNA 17 host gene protein) inhibits VIM [SPIKE; PMID 19771525]
PPP2CA (Serine/threonine-protein phosphatase 2A catalytic subunit alpha isoform) acts on VIM [DEPOD; PMID 10359611]
PPP2CB (Serine/threonine-protein phosphatase 2A catalytic subunit beta isoform) acts on VIM [DEPOD; PMID 10359611]
PRKCI (Protein kinase C iota type) activates VIM [PhosphoSite, SIGNOR; PMID 33525953]
RNF208 (RING finger protein 208) inhibits VIM [BioGRID, SIGNOR; PMID 31862882]
TOR1AIP1 (Torsin-1A-interacting protein 1) activates VIM [SIGNOR; PMID 16361107]
TRIM28 (Transcription intermediary factor 1-beta) acts on VIM [HPRD, PhosphoPoint, SPIKE; PMID 16169070]
Signalling regulators without a cited paper, each activates VIM: CCNH, GK, PRKCD, PRKCQ, PRKD1, TGFB1, ZEB2 [Wang]; PRKCE [Wang, iPTMnet]
Signalling regulators without a cited paper, each acts on VIM: CDK2, MOS [HPRD, PhosphoSite, iPTMnet, phosphoELM]
Signalling regulators without a cited paper, each inhibits VIM: HDAC1 [Wang]
FOSB+JUN complex induces transcription of VIM [DoRothEA-A, ExTRI, GEREDB, TFactS; PMID 14654785, 1487148, 16831196, 2922288, 7568884, 7986748]
FOSB+JUNB complex induces transcription of VIM [DoRothEA-A, ExTRI, GEREDB, TFactS; PMID 14654785, 1487148, 16831196, 2922288, 7568884, 7986748]
FOSB+JUND complex induces transcription of VIM [DoRothEA-A, ExTRI, GEREDB, TFactS; PMID 14654785, 1487148, 16831196, 2922288, 7568884, 7986748]
FOSL1+JUN complex induces transcription of VIM [DoRothEA-A, ExTRI, GEREDB, TFactS; PMID 14654785, 1487148, 16831196, 2922288, 7568884, 7986748]
FOSL1+JUNB complex induces transcription of VIM [DoRothEA-A, ExTRI, GEREDB, TFactS; PMID 14654785, 1487148, 16831196, 2922288, 7568884, 7986748]
FOSL1+JUND complex induces transcription of VIM [DoRothEA-A, ExTRI, GEREDB, TFactS; PMID 14654785, 1487148, 16831196, 2922288, 7568884, 7986748]
FOSL2+JUN complex induces transcription of VIM [DoRothEA-A, ExTRI, GEREDB, TFactS; PMID 14654785, 1487148, 16831196, 2922288, 7568884, 7986748]
FOSL2+JUNB complex induces transcription of VIM [DoRothEA-A, ExTRI, GEREDB, TFactS; PMID 14654785, 1487148, 16831196, 2922288, 7568884, 7986748]
FOSL2+JUND complex induces transcription of VIM [DoRothEA-A, ExTRI, GEREDB, TFactS; PMID 14654785, 1487148, 16831196, 2922288, 7568884, 7986748]
FOS+JUN complex induces transcription of VIM [DoRothEA-A, ExTRI, GEREDB, TFactS; PMID 14654785, 1487148, 16831196, 2922288, 7568884, 7986748]
FOS+JUNB complex induces transcription of VIM [DoRothEA-A, ExTRI, GEREDB, TFactS; PMID 14654785, 1487148, 16831196, 2922288, 7568884, 7986748]
FOS+JUND complex induces transcription of VIM [DoRothEA-A, ExTRI, GEREDB, TFactS; PMID 14654785, 1487148, 16831196, 2922288, 7568884, 7986748]
JUN complex induces transcription of VIM [DoRothEA-A, ExTRI, GEREDB, TFactS; PMID 14654785, 1487148, 16831196, 2922288, 7568884, 7986748]
JUNB complex induces transcription of VIM [DoRothEA-A, ExTRI, GEREDB, TFactS; PMID 14654785, 1487148, 16831196, 2922288, 7568884, 7986748]
JUNB+JUND complex induces transcription of VIM [DoRothEA-A, ExTRI, GEREDB, TFactS; PMID 14654785, 1487148, 16831196, 2922288, 7568884, 7986748]
JUND complex induces transcription of VIM [DoRothEA-A, ExTRI, GEREDB, TFactS; PMID 14654785, 1487148, 16831196, 2922288, 7568884, 7986748]
JUN+JUNB complex induces transcription of VIM [DoRothEA-A, ExTRI, GEREDB, TFactS; PMID 14654785, 1487148, 16831196, 2922288, 7568884, 7986748]
JUN+JUND complex induces transcription of VIM [DoRothEA-A, ExTRI, GEREDB, TFactS; PMID 14654785, 1487148, 16831196, 2922288, 7568884, 7986748]
SP1 (Transcription factor Sp1) induces transcription of VIM [DoRothEA-A, ExTRI, GEREDB, PAZAR, RegNetwork, TRED, TRRUST, DoRothEA confidence A; PMID 10777586, 12771217, 17663720, 22227038, 3419902]
ZNF148 (Zinc finger protein 148) represses transcription of VIM [ExTRI, PAZAR, TRRUST, DoRothEA confidence D; PMID 10777586, 12771217, 14712222, 17663720, 20230874]
JUN (Transcription factor Jun) induces transcription of VIM [DoRothEA-A, ENCODE-proximal, ExTRI, GEREDB, KEGG, ORegAnno, PAZAR, RegNetwork, TFactS, TRED, TRRD, DoRothEA confidence A; PMID 14654785, 16831196, 2922288, 7986748]
ZEB2 (Zinc finger E-box-binding homeobox 2) induces transcription of VIM [ARACNe-GTEx, ExTRI, GEREDB, NTNU.Curated, TRRUST, DoRothEA confidence A; PMID 16568083, 17615296, 19806322, 22227038]
TCF7L2 (Transcription factor 7-like 2) activates (majority of sources) or inhibits VIM [ARACNe-GTEx, NTNU.Curated, Pavlidis2021, TFactS, DoRothEA confidence A; PMID 12750294, 22552774, 26947016]
CTNNB1 (Catenin beta-1) induces transcription of VIM [NTNU.Curated, TFactS, TRRUST; PMID 12750294, 22552774]
ETV4 (ETS translocation variant 4) induces transcription of VIM [ExTRI, NTNU.Curated, RegNetwork, SIGNOR, TRED, TRRUST, DoRothEA confidence A; PMID 8895512, 9769935]
HIF1A (Hypoxia-inducible factor 1-alpha) induces transcription of VIM [GEREDB, TRRUST, DoRothEA confidence D; PMID 16956360, 22295844]
NFKB1 complex induces transcription of VIM [DoRothEA-A, ExTRI, TFactS; PMID 16077980, 8420985]
NFKB1+NFKB2 complex induces transcription of VIM [DoRothEA-A, ExTRI, TFactS; PMID 16077980, 8420985]
NFKB1+REL complex induces transcription of VIM [DoRothEA-A, ExTRI, TFactS; PMID 16077980, 8420985]
NFKB1+RELA complex induces transcription of VIM [DoRothEA-A, ExTRI, TFactS; PMID 16077980, 8420985]
NFKB1+RELB complex induces transcription of VIM [DoRothEA-A, ExTRI, TFactS; PMID 16077980, 8420985]
NFKB2 complex induces transcription of VIM [DoRothEA-A, ExTRI, TFactS; PMID 16077980, 8420985]
NFKB2+REL complex induces transcription of VIM [DoRothEA-A, ExTRI, TFactS; PMID 16077980, 8420985]
NFKB2+RELA complex induces transcription of VIM [DoRothEA-A, ExTRI, TFactS; PMID 16077980, 8420985]
NFKB2+RELB complex induces transcription of VIM [DoRothEA-A, ExTRI, TFactS; PMID 16077980, 8420985]
REL complex induces transcription of VIM [DoRothEA-A, ExTRI, TFactS; PMID 16077980, 8420985]
RELA complex induces transcription of VIM [DoRothEA-A, ExTRI, TFactS; PMID 16077980, 8420985]
RELA+RELB complex induces transcription of VIM [DoRothEA-A, ExTRI, TFactS; PMID 16077980, 8420985]
RELB complex induces transcription of VIM [DoRothEA-A, ExTRI, TFactS; PMID 16077980, 8420985]
REL+RELA complex induces transcription of VIM [DoRothEA-A, ExTRI, TFactS; PMID 16077980, 8420985]
REL+RELB complex induces transcription of VIM [DoRothEA-A, ExTRI, TFactS; PMID 16077980, 8420985]
STAT3 (Signal transducer and activator of transcription 3) induces transcription of VIM [ExTRI, GEREDB, NTNU.Curated, PAZAR; PMID 14712222, 19088723]
ZEB1 (Zinc finger E-box-binding homeobox 1) induces transcription of VIM [ExTRI, NTNU.Curated; PMID 17615296, 23160379]
AR (Androgen receptor) represses transcription of VIM [GEREDB, TRRUST, DoRothEA confidence D; PMID 18535113]
CUX1 (Homeobox protein cut-like 1) induces transcription of VIM [Pavlidis2021; PMID 19635798]
CUX1 (Protein CASP) induces transcription of VIM [Pavlidis2021; PMID 19635798]
ERG (Transcriptional regulator ERG) induces transcription of VIM [ARACNe-GTEx, ExTRI, NTNU.Curated, RegNetwork, SIGNOR, TRED, TRRUST, DoRothEA confidence A; PMID 8895512]
FOXP3 (Forkhead box protein P3) regulates transcription of VIM [HTRIdb; PMID 20554955]
HDGF (Hepatoma-derived growth factor) induces transcription of VIM [TRRUST; PMID 22247069]
HIPK2 (Homeodomain-interacting protein kinase 2) represses transcription of VIM [TRRUST; PMID 22236966]
HOXA7 (Homeobox protein Hox-A7) induces transcription of VIM [TRRUST, DoRothEA confidence D; PMID 11742062]
HSF4 (Heat shock factor protein 4) represses transcription of VIM [ExTRI, GEREDB, NTNU.Curated; PMID 19628735]
KLF4 (Krueppel-like factor 4) induces transcription of VIM [ExTRI, NTNU.Curated; PMID 23451207]
KLF8 (Krueppel-like factor 8) represses transcription of VIM [TRRUST, DoRothEA confidence D; PMID 20728449]
LEF1 (Lymphoid enhancer-binding factor 1) induces transcription of VIM [ExTRI, NTNU.Curated, RegNetwork, TRED, DoRothEA confidence D; PMID 22552774]
NFKB1 (Nuclear factor NF-kappa-B p105 subunit) induces transcription of VIM [DoRothEA-A, KEGG, PAZAR, RegNetwork, TFactS, TRED, TRRD, DoRothEA confidence A; PMID 8420985]
PARP1 (Poly [ADP-ribose] polymerase 1) induces transcription of VIM [TRRUST; PMID 17720873]
PAWR (PRKC apoptosis WT1 regulator protein) represses transcription of VIM [GOA; PMID 25472717]
PBX1 (Pre-B-cell leukemia transcription factor 1) induces transcription of VIM [Pavlidis2021; PMID 29437830]
SNAI2 (Zinc finger protein SNAI2) induces transcription of VIM [ExTRI, NTNU.Curated; PMID 23160379]
SOX2 (Transcription factor SOX-2) induces transcription of VIM [TRRUST, DoRothEA confidence D; PMID 20739473]
SP3 (Transcription factor Sp3) induces transcription of VIM [ExTRI, NTNU.Curated; PMID 17663720]
SRSF2 (Serine/arginine-rich splicing factor 2) induces transcription of VIM [IntAct; PMID 23663783]
TCF4 (Transcription factor 4) induces transcription of VIM [ARACNe-GTEx, GEREDB, TRRUST, DoRothEA confidence A; PMID 12750294]
TFAP4 (Transcription factor AP-4) induces transcription of VIM [NTNU.Curated; PMID 23752226]
TRIM16 (E3 ubiquitin-protein ligase TRIM16) represses transcription of VIM [TRRUST; PMID 22009481]
TRIM28 (Transcription intermediary factor 1-beta) regulates transcription of VIM [PAZAR; PMID 10777586]
XRCC6 (DNA repair protein Ku70) regulates transcription of VIM [PAZAR; PMID 10777586]
YY1 (Transcriptional repressor protein YY1) induces transcription of VIM [ENCODE-distal, ExTRI, NTNU.Curated; PMID 22005459]
Transcription factors without a cited paper, each induces transcription of VIM: SMAD3 [TFactS]
hsa-miR-138-5p targets the mRNA of VIM [miRTarBase; PMID 0, 21770894, 22766839, 26796277]
hsa-miR-124-3p targets the mRNA of VIM [miRTarBase; PMID 0, 19843643]
hsa-miR-17-3p;hsa-miR-17* targets the mRNA of VIM [miRTarBase; PMID 19771525, 23418359]
hsa-miR-378a-3p targets the mRNA of VIM [miRTarBase; PMID 23135265, 24555885]
hsa-miR-506 targets the mRNA of VIM [miRTarBase; PMID 23717581, 25230372]
hsa-miR-137-3p targets the mRNA of VIM [ncRDeathDB; PMID 25027394]
hsa-miR-17-5p targets the mRNA of VIM [miRTarBase; PMID 32546833]
hsa-miR-205-3p targets the mRNA of VIM [ncRDeathDB; PMID 25427583]
hsa-miR-205-5p targets the mRNA of VIM [ncRDeathDB; PMID 25427583]
hsa-miR-30a-5p targets the mRNA of VIM [miRTarBase; PMID 24447545]
hsa-miR-30c targets the mRNA of VIM [miRTarBase; PMID 23224145]
hsa-miR-451a targets the mRNA of VIM [ncRDeathDB; PMID 25550801]
hsa-miR-451b targets the mRNA of VIM [ncRDeathDB; PMID 25550801]
BANCR acts on VIM [ncRDeathDB; PMID 24655544]
Phosphorylation at Ser5 by PRKCA [HPRD, PhosphoSite, phosphoELM]
Phosphorylation at Ser7 by PRKACA [HPRD, KEA, PhosphoSite, SIGNOR, phosphoELM; PMID 18212344, 18669648, 19664995, 20068231, 2500966, 19144319]; PRKCA [HPRD, KEA, PhosphoSite, SIGNOR, phosphoELM; PMID 18212344, 18669648, 19664995, 20068231, 2500966, 19144319]
Phosphorylation at Ser8 by PRKCA [PhosphoSite]
Phosphorylation at Ser9 by PRKCA [HPRD, KEA, PhosphoSite, SIGNOR; PMID 19664995, 20068231, 2500966]
Phosphorylation at Ser10 by PRKCA [HPRD, KEA, PhosphoSite, SIGNOR; PMID 20068231, 2500966]
Phosphorylation at Ser22 by PRKCA [SIGNOR; PMID 2500966]
Phosphorylation at Ser25 by PRKACA [HPRD, KEA, PhosphoSite, SIGNOR, phosphoELM; PMID 17287340, 18669648, 19691289, 20068231, 2500966]; PRKCA [HPRD, KEA, PhosphoSite, phosphoELM; PMID 17287340, 18669648, 19691289, 20068231, 2500966]
Phosphorylation at Ser26 by PRKCA [HPRD, KEA, PhosphoSite, SIGNOR, phosphoELM; PMID 11895474, 17287340, 20068231, 2500966]; PAK2 [HPRD, KEA, PhosphoSite, SIGNOR, phosphoELM; PMID 11895474, 17287340, 20068231, 2500966]
Phosphorylation at Ser27 by PRKCA [SIGNOR; PMID 2500966]
Phosphorylation at Ser34 by PRKCA [HPRD, KEA, PhosphoSite, SIGNOR, phosphoELM; PMID 18212344, 18669648, 20068231, 2500966]; PRKCZ [PhosphoSite, SIGNOR; PMID 33525953]; PRKCI [PhosphoSite, SIGNOR; PMID 33525953]
Phosphorylation at Ser39 by PRKACA [HPRD, KEA, PhosphoSite, SIGNOR, phosphoELM; PMID 11895474, 17287340, 18669648, 18767875, 19007248, 19691289, 20058876, 20068231, 2500966, 12761892]; PRKCA [HPRD, KEA, PhosphoSite, SIGNOR, phosphoELM; PMID 11895474, 17287340, 18669648, 18767875, 19007248, 19691289, 20058876, 20068231, 2500966, 12761892]; PAK2 [HPRD, KEA, PhosphoSite, SIGNOR, phosphoELM; PMID 11895474, 17287340, 18669648, 18767875, 19007248, 19691289, 20058876, 20068231, 2500966, 12761892]; AKT1 [HPRD, PhosphoSite, REACH, SIGNOR, Sparser, phosphoELM; PMID 20856200, 31862882, 32153503, 34419139]; MAPKAPK2 [HPRD, KEA, PhosphoSite, REACH, phosphoELM; PMID 11895474, 12761892, 2500966]; PRKCZ [PhosphoSite]; PRKCI [PhosphoSite]
Phosphorylation at Ser42 by PRKCA [HPRD, KEA, PhosphoSite, SIGNOR, phosphoELM; PMID 18669648, 19007248, 19415658, 19691289, 20068231, 2500966]
Phosphorylation at Ser47 by PRKACA [HPRD, KEA, PhosphoSite, SIGNOR, phosphoELM; PMID 17287340, 18669648, 20068231, 2500966]
Phosphorylation at Ser51 by PAK2 [HPRD, KEA, PhosphoSite, phosphoELM; PMID 11895474, 18212344, 18669648, 19007248, 19664995, 19691289, 20068231, 12761892, 15713670]; MAPKAPK2 [HPRD, KEA, PhosphoSite, REACH, RLIMS-P, phosphoELM; PMID 11895474, 12761892, 15713670]; PAK1 [KEA; PMID 11895474, 12761892, 15713670]; PRKACA [SIGNOR; PMID 2500966]; PRKCA [SIGNOR; PMID 2500966]
Phosphorylation at Ser55 by CDK1 [HPRD, KEA, PhosphoSite, REACH, RLIMS-P, SIGNOR, Sparser, phosphoELM; PMID 17570479, 16260496, 16542212, 21422740, 22120848, 24073199, 25184044, 25960391, 30105004, 30627484, 31727981, 31973707, 7983050, 9168797, 9751907]; CDK2 [HPRD, PhosphoSite, phosphoELM]
Phosphorylation at Ser56 by CDK1 [HPRD, KEA, PhosphoSite, REACH, RLIMS-P, Sparser, dbPTM, phosphoELM; PMID 15345747, 16565220, 16964243, 17287340, 17924679, 18212344, 18491316, 18578522, 18669648, 18691976, 18707149, 18767875, 19007248, 19413330, 19415658, 19651622, 19664995, 19691289, 20058876, 20068230, 20068231, 7983050, 12761892, 15713670, 15766329, 17081983, 27603133, 31040125, 19369195, 19690332, 21465480]; CDK5 [HPRD, PhosphoSite, REACH, RLIMS-P, SIGNOR, Sparser, dbPTM, phosphoELM; PMID 21465480, 24282534, 25478227, 33396266, 16565220, 16964243, 17081983, 17287340, 17924679, 18669648, 18691976, 19007248, 19369195, 19413330, 19690332]; PAK1 [HPRD, KEA, PhosphoSite, REACH, SIGNOR, Sparser, phosphoELM; PMID 12761892, 15345747, 15713670, 15766329, 16565220, 16964243, 17081983, 7983050, 26956613, 27457922, 28096473, 28390425, 32328567]; MAPKAPK2 [HPRD, KEA, PhosphoSite, phosphoELM; PMID 12761892, 15345747, 15713670, 15766329, 16565220, 16964243, 17081983, 7983050]; PLK1 [PhosphoSite, REACH, RLIMS-P, Sparser; PMID 27603133, 28390425, 32328567]; PRKCZ [PhosphoSite]; PRKCI [PhosphoSite]; PRKDC [HPRD, PhosphoSite, phosphoELM]; CDK2 [HPRD, PhosphoSite, phosphoELM]
Phosphorylation at Ser66 by PAK2 [HPRD, KEA, PhosphoSite, SIGNOR, phosphoELM; PMID 11895474, 18669648, 20068231]; PRKACA [SIGNOR; PMID 2500966]; PRKCA [SIGNOR; PMID 2500966]
Phosphorylation at Ser72 by AURKB [HPRD, KEA, NCI-PID, PhosphoSite, RLIMS-P, Sparser, dbPTM, phosphoELM; PMID 9565595, 12458200, 15676024, 33525953, 14762106, 18669648, 19007248]; ROCK2 [HPRD, KEA, NCI-PID, PhosphoSite, RLIMS-P, Sparser, dbPTM, phosphoELM; PMID 9565595, 12458200, 15676024, 33525953, 14762106, 18669648, 19007248]; ROCK1 [HPRD, KEA, PhosphoSite, SIGNOR, phosphoELM; PMID 18669648, 19007248, 20068231, 20166139, 9565595]; PRKACA [HPRD, PhosphoSite, phosphoELM]
Phosphorylation at Ser73 by PAK2 [HPRD, KEA, PhosphoSite, SIGNOR, phosphoELM; PMID 11895474, 18578522, 18669648, 19007248, 19651622, 20068231, 20166139, 11420699, 12458200, 14722118, 17081983]; AURKB [HPRD, KEA, PhosphoNetworks, PhosphoSite, SIGNOR, phosphoELM; PMID 11420699, 11895474, 12458200, 14722118, 17081983, 15676024]; ROCK1 [KEA; PMID 11420699, 11895474, 12458200, 14722118, 17081983]; ROCK2 [KEA; PMID 11420699, 11895474, 12458200, 14722118, 17081983]; PAK1 [KEA, PhosphoNetworks; PMID 11420699, 11895474, 12458200, 14722118, 17081983]; PRKACA [HPRD, PhosphoSite, phosphoELM]
Phosphorylation at Ser83 by CAMK2D [HPRD, KEA, PhosphoSite, SIGNOR, phosphoELM; PMID 10852918, 15345747, 18669648, 20068231, 20166139, 12761892, 16140754, 9794428]; PLK1 [HPRD, PhosphoSite, REACH, RLIMS-P, SIGNOR, Sparser, phosphoELM; PMID 16260496, 18056432, 27603133, 28953239, 31040125, 31973707]; MAPKAPK2 [HPRD, KEA, PhosphoSite, phosphoELM; PMID 10852918, 12761892, 15345747, 16140754, 9794428]; CAMK2A [HPRD, KEA, PhosphoSite, phosphoELM; PMID 10852918, 12761892, 15345747, 16140754, 9794428]
Cleavage at Asp85 by CASP3 [HPRD; PMID 10469173, 11423904, 11514563]
Ubiquitination at Lys97 by RNF208 [SIGNOR; PMID 31862882]
Cleavage at Asp259 by CASP6 [HPRD; PMID 10469173, 11423904, 11514563]; CASP9 [HPRD; PMID 10469173, 11423904, 11514563]; CASP8 [HPRD; PMID 10469173, 11423904]
Phosphorylation at Thr327 by PLK1 [PhosphoSite]
Phosphorylation at Thr336 by PLK1 [PhosphoSite]
Phosphorylation at Ser339 by PLK1 [PhosphoSite]
Phosphorylation at Ser430 by PRKDC [HPRD, PhosphoSite, phosphoELM]
Phosphorylation at Thr458 by MOS [HPRD, PhosphoSite, phosphoELM]
Phosphorylation at Ser459 by PLK1 [PhosphoSite, REACH, RLIMS-P, Sparser; PMID 24196446, 34152688]; PRKDC [HPRD, PhosphoSite, RLIMS-P, Sparser, phosphoELM; PMID 24282534]; MOS [HPRD, PhosphoSite, phosphoELM]
Binding partners, no direction known: ABLIM1 [HPRD, SPIKE; PMID 16189514]; APIP [HPRD, SPIKE; PMID 16189514, 17145710]; ARMCX2 [HPRD, SPIKE; PMID 15383276, 16713569]; ATN1 [HPRD, SPIKE; PMID 16169070, 16713569]; BHLHE40 [HPRD, SPIKE; PMID 16169070]; BRD1 [HPRD, SPIKE; PMID 16169070]; C2CD6 [HPRD, SPIKE; PMID 16189514]; CEP126 [HPRD, SPIKE; PMID 15383276, 17145710]; CHD3 [HPRD, SPIKE; PMID 15383276, 16713569]; COPS6 [HPRD, SPIKE; PMID 15383276, 16713569]; CRCT1 [HPRD, SPIKE; PMID 16169070]; CREB1 [HPRD, SPIKE; PMID 16169070]; CRMP1 [HPRD, IntAct, Lit-BM-17, SPIKE; PMID 15383276, 21900206, 16713569]; DCTN1 [HPRD, SPIKE; PMID 14600259, 16189514]; DIS3L2 [HPRD, SPIKE; PMID 16169070]; DPPA4 [HPRD, SPIKE; PMID 16169070]; DSP [HPRD, Lit-BM-17; PMID 9261168]; DYNLL1 [HPRD, SPIKE; PMID 14760703, 16713569]; ENTR1 [HPRD, SPIKE; PMID 16169070]; FABP4 [HPRD, Lit-BM-17, SPIKE; PMID 16169070, 21900206]; FAM107A [HPRD, SPIKE; PMID 16189514, 17145710]; FUBP1 [HPRD, SPIKE; PMID 16169070]; GFAP [HINT, HPRD, HuRI, IntAct, SPIKE; PMID 33961781, 16189514, 32296183, 32814053]; GOPC [HPRD, SPIKE; PMID 16189514]; HABP4 [HPRD, SPIKE; PMID 16169070]; HMG20B [HPRD, SPIKE; PMID 16169070]; HSPB1 [Adhesome, Lit-BM-17; PMID 25277244]; ING5 [HPRD, SPIKE; PMID 15383276, 16713569]; ITGB4 [Adhesome, CancerCellMap, Cui2007, HPRD, NetPath, SPIKE, Wang; PMID 12441134, 11331299, 7721947, 9344587]; IVNS1ABP [HPRD, SPIKE; PMID 16169070]
Binding partners, no direction known: KAT7 [HPRD, IntAct, Lit-BM-17, SPIKE; PMID 15383276, 16169070, 16189514, 21900206, 16713569]; KIAA0408 [HPRD, IntAct, SPIKE; PMID 16189514, 32814053]; KIF15 [HPRD, SPIKE; PMID 16169070]; KRT20 [HPRD, HuRI, IntAct, SPIKE; PMID 16189514, 25416956, 31515488, 32296183]; LORICRIN [HPRD, SPIKE; PMID 16169070]; LRIF1 [HPRD, SPIKE; PMID 16169070]; MAFG [HPRD, SPIKE; PMID 16169070]; MAN2A2 [HPRD, SPIKE; PMID 16169070]; MEN1 [HPRD, SPIKE; PMID 12169273, 16713569]; MRPL44 [HPRD, Lit-BM-17, SPIKE; PMID 16169070, 21900206]; NCR1 [IntAct, Lit-BM-17; PMID 17056548]; NEFL [HINT, HPRD, IntAct, Lit-BM-17, SPIKE; PMID 33961781, 35271311, 15383276, 27173435, 16713569]; NEFM [HINT, HuRI, IntAct; PMID 33961781, 35271311, 32296183]; NES [HINT, IntAct; PMID 26496610, 33961781, 35271311, 30021884]; NFATC2 [HPRD, SPIKE; PMID 16169070]; NIF3L1 [HPRD, SPIKE; PMID 16189514, 16713569]; NOC4L [HPRD, SPIKE; PMID 16189514, 17145710]; NOD2 [HINT, IntAct, Lit-BM-17; PMID 21699783, 22684479, 27812135]; NUP85 [HPRD, SPIKE; PMID 12706117, 16189514]; PDLIM1 [HPRD, SPIKE; PMID 16189514]; PIAS4 [HPRD, SPIKE; PMID 15383276, 16713569]; PKD1 [Adhesome, HPRD; PMID 11581269]; PLA2G4A [HINT, HPRD, InnateDB; PMID 10625659, 18840708]; PLEC [Adhesome, HPRD, Wang; PMID 11441066, 3027087, 6955088]; PPHLN1 [HPRD, SPIKE; PMID 15383276, 16713569]; PPL [HINT, HPRD, Lit-BM-17, SPIKE; PMID 12244133, 12366696, 16713569]; PRPH [HuRI, IntAct; PMID 21900206, 32296183]; PSMA1 [HPRD, SPIKE; PMID 16189514, 16713569]; PSME1 [HPRD, SPIKE; PMID 16169070]; PUF60 [HPRD, SPIKE; PMID 16169070]
Binding partners, no direction known: RABAC1 [HPRD, SPIKE; PMID 16169070]; RAD23A [DOMINO, SPIKE; PMID 16712842]; RAD23B [DOMINO, SPIKE; PMID 16712842]; RAD51 [HPRD, SPIKE; PMID 16169070]; RIBC2 [HPRD, SPIKE; PMID 16189514]; SERBP1 [HPRD, SPIKE; PMID 16169070, 17145710]; SETDB1 [HPRD, SPIKE; PMID 15383276, 16713569]; SH3GL3 [HPRD, SPIKE; PMID 15383276, 16713569]; SH3YL1 [HPRD, SPIKE; PMID 16169070]; SIRT6 [HPRD, Lit-BM-17, SPIKE; PMID 16169070, 21900206]; SLC25A6 [HPRD, SPIKE; PMID 16169070]; SLC27A6 [HPRD, SPIKE; PMID 16169070]; SMAD3 [HPRD, SPIKE; PMID 15527767]; SMARCB1 [HINT, IntAct; PMID 27229929, 32814053]; SRRT [HPRD, SPIKE; PMID 16169070]; STX1A [HPRD, SPIKE; PMID 16169070]; SUMO2 [HPRD, Lit-BM-17, SPIKE; PMID 16169070, 21900206]; SUMO3 [HPRD, SPIKE; PMID 16169070]; SYN1 [HPRD, SPIKE; PMID 16169070]; SYNC [HINT, IntAct; PMID 33961781, 35271311, 32814053]; SYNM [Adhesome, Wang; PMID 6751558]; TCHP [HPRD, SPIKE; PMID 16189514, 17145710]; TJP1 [DOMINO, SPIKE; PMID 16944923, 17145710]; TNFRSF14 [HPRD, SPIKE; PMID 16169070]; TRIM29 [HPRD, SPIKE; PMID 7644499, 16189514]; TRIOBP [HPRD, SPIKE; PMID 16169070, 17145710]; TTR [HPRD, Lit-BM-17, SPIKE; PMID 16169070, 21900206]; TUBGCP4 [HPRD, SPIKE; PMID 16189514]; TXLNB [HuRI, IntAct; PMID 25416956, 32296183]; UTP14A [HPRD, SPIKE; PMID 15383276, 16713569]
Binding partners, no direction known: VIM [BioGRID, DIP, HINT, HPRD, IntAct, Lit-BM-17; PMID 11243787, 11889032, 17050693, 22869704, 10801351, 11278417, 12226091, 19422834, 20176112, 22119849, 22740688, 26795465, 29905014, 38632361, 15383276, 16169070, 21900206]; XRCC4 [HPRD, SPIKE; PMID 16169070, 16713569]; YAE1 [HPRD, Lit-BM-17; PMID 16169070, 21900206]; YWHAG [DOMINO, HINT, IntAct, SPIKE; PMID 15324660, 36931259]; YWHAQ [HINT, InnateDB; PMID 15161933, 36931259, 21827211]; YWHAZ [HINT, HPRD, IntAct, SPIKE; PMID 10887173, 15161933, 36931259, 16713569]; ZHX1 [HPRD, SPIKE; PMID 15383276, 16713569]

Intercellular roles and location: ecm, extracellular, intracellular, intracellular intercellular related, plasma membrane, secreted
NetPath pathways: Alpha6 Beta4 Integrin; Epidermal growth factor receptor (EGFR)